Pathway figure: What do mechanotransduction, Hippo, Wnt, and TGFB have in common? YAP and TAZ as key orchestrating molecules in ocular health and disease
Paper: What do mechanotransduction, Hippo, Wnt, and TGFβ have in common? YAP and TAZ as key orchestrating molecules in ocular health and disease. Joshua T. Morgan, et al. Exp Eye Res. ;0:1-12. PMC3795947, F4

Caption: Hippo is regulated by multiple signals generated by the physical (matrix stiffness) and biochemical (LPA, S1P, thrombin) environment. Importantly, many of these signals are modulated by tension in the actinomyosin cytoskeleton. Modulation of cytoskeletal mechanics through G-protein coupled receptors and matrix biophysics can likewise inhibit YAP/TAZ directly at the nuclear translocation stage or through activation of Hippo components. Note: This schematic is simplified to clarify the major components in the mechanical regulation of YAP/TAZ signaling.
